Organism: Chlorobaculum parvum (strain DSM 263 / NCIMB 8327) (Chlorobium vibrioforme subsp. thiosulfatophilum)

Sub-pathway: S-adenosyl-L-methionine from L-methionine
Step 1 of 1: S-adenosylmethionine synthase, gene metK (Cpar_0689), UniProt B3QMF6, EC 2.5.1.6
  L-methionine + ATP + H2O = S-adenosyl-L-methionine + phosphate + diphosphate [RHEA:21080]
  Cofactors: Mg(2+), K(+)
  Location: Cytoplasm
  Evidence for the pathway: by sequence model

Pathway: S-adenosyl-L-methionine biosynthesis (amino-acid biosynthesis) in Chlorobaculum parvum (strain DSM 263 / NCIMB 8327) (Chlorobium vibrioforme subsp. thiosulfatophilum).
